COMMD7 (Homo sapiens): relations recorded in Comparative Toxicogenomics Database
This database curates links between chemicals and genes. Its gene-to-gene pairs are inferred by rule, often only because both genes are linked to the same chemical, so the cited papers may not show a direct effect.

COMMD7 is affected by CGP 52608 [PMID 28238834]; acrylamide [PMID 32763439]; aflatoxin B1 [PMID 22100608]; arsenite(3-) [PMID 23974009]; benzo[a]pyrene [PMID 26238291, 27901495, 32234424]; copper(II) chloride [PMID 17211630]; copper(II) sulfate [PMID 19549813]; cyclosporin A [PMID 25562108]; paracetamol [PMID 26690555]; valproic acid [PMID 25979313, 28001369, 29154799].
COMMD7 is in a complex with RORA.